Relations of Homo sapiens N(8)-acetylspermidinium(2+) in Recon X, through Pathway Commons
Pathway Commons derived these pairs by rule from the database's reactions. Any PMIDs belong to those reactions, and may not test the pair.

N(8)-acetylspermidinium(2+) is produced from acetyl-CoA(4-); spermidine(3+).
N(8)-acetylspermidinium(2+) is used to produce acetyl-CoA(4-); spermidine(3+).
N(8)-acetylspermidinium(2+) reacts with coenzyme A(4-).